3 reactions in ModelSEED biochemistry, ordered through shared intermediates.

1. rxn24327 | RXN-761.c | ADPglucose + alpha-D-Glucose 6-phosphate <=> ADP + H+ + Trehalose 6-phosphate | EC 2.4.1.-
2. rxn02004 | Trehalose-6-phosphate phosphohydrolase | H2O + Trehalose 6-phosphate <=> Phosphate + TRHL | EC 3.1.3.12; dG'0 -3.3 +/- 1.5 kcal/mol (dGPredictor)
3. rxn44329 | unnamed reaction | D-glucose-6-phosphate + ADPglucose <=> ADP + H+ + Trehalose 6-phosphate | EC 2.4.1.347; dG'0 -1.0 +/- 0.6 kcal/mol (eQuilibrator)

Name of this MetaCyc pathway: trehalose biosynthesis II
Classes: Trehalose Biosynthesis; Glycogen and Starch Biosynthesis; Organic Solute Biosynthesis; Metabolic Regulator Biosynthesis; Polysaccharide Biosynthesis; Glycan Biosynthesis; Sugar Biosynthesis; Glycan Pathways; Carbohydrate Biosynthesis
Contained in: glycogen biosynthesis III (from α-maltose 1-phosphate)